MNXR196909: reaction in the MetaNetX namespace

Reaction: preandiloid B (MNXM1368238) + Acceptor (MNXM8975) = preandiloid C (MNXM1368240) + a reduced two electron carrier (MNXM36)
Not balanced or not checked.
EC numbers: 1.1.99

The same reaction in each source database:
- MetaCyc RXN-16085: preandiloid B + an oxidized electron carrier => preandiloid C + a reduced two electron carrier
